Type: protein
Organism: Homo sapiens

Targets:
- [this protein] up-regulates the activity of Cullin 1-RBX1-Skp1 (complex) by binding. PMID 17205132
- [this protein] up-regulates the activity of Cullin 7-RBX1-Skp1 (complex) by binding. PMID 23142081, PMID 17205132
- [this protein] destabilizes CCND1 by binding; target modified by phosphorylation:Thr286. PMID 17205132
- [this protein] destabilizes IRS1 by binding. PMID 23142081

Regulator: FBXW8
Identifier: Q8N3Y1
Protein name: F-box/WD repeat-containing protein 8